Illustration of cell crosstalk and molecular pathways of different chemicals in the liver microenvironment
Pollutants in Microenvironmental Cellular Interactions During Liver Inflammation Cancer Transition and the Application of Multi-Omics Analysis. Yulun Jian, et al. Toxics. 2025 Mar;13(3). PMC11945810, F2

Illustration of cell crosstalk and molecular pathways of different chemicals in the liver microenvironment. Pollutants such as persistent organic pollutants (POPs) and microplastics, upon reaching the liver through inhalation or dietary intake, trigger complex cellular interactions. POPs upregulate lipid biosynthesis pathways such as SREBP-1c and PPAR-γ, disrupting lipid homeostasis, inhibiting fatty acid β-oxidation, and causing excessive lipid accumulation in hepatocytes. Pollutants also activate the AhR signaling pathway, leading to the overexpression of metabolic enzymes like CYP1A1, exacerbating mitochondrial dysfunction and promoting ROS generation. The resulting oxidative stress and mitochondrial damage initiate hepatocyte apoptosis and the release of DAMPs, such as HMGB1 and extracellular ATP. These DAMPs subsequently activate immune cells, amplifying tissue damage. Through the activation of TLEs and NLRs in Kupffer cells, downstream signaling pathways, including NF-κB and MAPK, are stimulated, enhancing pro-inflammatory cytokine production. Inflammatory mediators recruit peripheral immune cells such as monocytes and neutrophils to the liver, further aggravating tissue inflammation and hepatocyte injury. DAMPs released by damaged hepatocytes, in conjunction with pro-fibrotic cytokines secreted by activated Kupffer cells, synergistically induce the activation of hematopoietic stem cells, leading to excessive ECM protein production and activation of the TGF-β/Smad signaling cascade. This impedes hepatocyte regeneration and repair, exacerbating liver fibrosis. The interactions between hepatic parenchymal cells and immune cells drive inflammation, metabolic signaling networks, and immune stress responses

Text mining of the figure suggests these Homo sapiens genes: PAH, CD86, AHR
